Pathway: AMP biosynthesis via salvage pathway
Organism: Hamiltonella defensa subsp. Acyrthosiphon pisum (strain 5AT)

Class: Purine metabolism

Sub-pathway: AMP from ADP
Step 1 of 1: Adenylate kinase, gene adk (HDEF_2095), UniProt C4K7W8, EC 2.7.4.3
  AMP + ATP = 2 ADP [RHEA:12973]
  Location: Cytoplasm
  Function: Catalyzes the reversible transfer of the terminal phosphate group between ATP and AMP. Plays an important role in cellular energy homeostasis and in adenine nucleotide metabolism.
  Evidence for the pathway: by sequence model
